Metabolic pathway for pinocembrin production in E
Regulation of ATP levels in Escherichia coli using CRISPR interference for enhanced pinocembrin production. Sha Tao, et al. Microb Cell Fact. 2018;17:147. PMC6142380, F1

Metabolic pathway for pinocembrin production in E. coli. In the metabolic map, reactions from the pinocembrin pathway are shown in violet and Up-regulations are shown blue. DAHP, 3-deoxy-d-arabino-heptulosonate-7-phosphate; SAM, S-adenosylmethionine; PAL, phenylalanine ammonia lyase encoded by pal; 4CL, 4-coumaroyl-CoA ligase encoded by 4cl; CHS, chalcone synthase encoded by chs; CHI, chalcone isomerase encoded by chi
